Pathway figure: Host metabolic pathways regulated by AMGs encoded by cyanophage S-SCSM2R
Paper: Unveiling a novel broad-host-range cyanomyovirus cross-infecting Prochlorococcus and Synechococcus. Shuang Wei, et al. BMC Biol. 2026;24(NA). PMC12801897, F7

Caption: Schematic representation of host metabolic pathways regulated by AMGs encoded by cyanophage S-SCSM2R. Abbreviations: TM, thylakoid membrane; TL, thylakoid lumen; PPP, pentose phosphate pathway; CBB, Calvin–Benson–Bassham; dR1P, 5-deoxyribose-1-phosphate; 5-dR, 5-deoxyribose; G3P, glyceraldehyde-3-phosphate; fdcI, fructose-1,6-bisphosphate aldolase class I gene; ald2, 5-methylthioribulose/5-deoxyribulose/fuculose 1-phosphate aldolase class II, PQ, plastoquinone (oxidized); PQH2, plastoquinone (reduced); FNR, ferredoxin-NADP reductase; G-6-P, glucose-6-phosphate; R-5-P, ribose-5-phosphate; Fd, ferredoxin; PRX, peroxiredoxin; TRX, thioredoxin; GRX, glutaredoxin; oxi, oxidized; red, reduced; the abbreviations for other gene or protein names were described with their corresponding full names in the main text
